ModelSEED biochemistry: EC 2.A.56

3 reactions.

rxn05561 | Transport of dicarboxylates, extracellular | H+ [outside] + Fumarate [outside] <=> H+ [inside] + Fumarate [inside] | EC 2.A.56.-.-; BiGG FUMt2r, FUMt6, U207; also called Transport of dicarboxylates; fumarate reversible transport via symport; fumarate transport in/out via proton symport
rxn05605 | Maltose permease MAL31 | H+ [outside] + L-Malate [outside] <=> H+ [inside] + L-Malate [inside] | EC 2.A.56.-.-; dG'0 0.0 +/- 0.9 kcal/mol (Group contribution); BiGG MAL31, MALt2, MALt2r; also called L-malate reversible transport via proton symport; L-malate transport in via proton symport; L-malatereversibletransportviaprotonsymport; malate permease
rxn05654 | Transport of succinate, extracellular | Succinate [outside] + H+ [outside] <=> Succinate [inside] + H+ [inside] | EC 2.A.56.-.-; dG'0 0.0 +/- 0.8 kcal/mol (Group contribution); BiGG SUCCt2b, SUCCt2r, SUCCt6, U205; also called Succinate efflux via proton symport; Transport of succinate; succinate transport via proton symport; succinate transporter in/out via proton symport